loxa (ZFIN:ZDB-GENE-040426-2398)
GO-CAM causal activity model. Organism: Danio rerio.

Annotated activities:
- loxa acts causally upstream of or within muscle organ development [mutant phenotype: PMID 18467084]
- loxa acts causally upstream of or within cartilage development [mutant phenotype: PMID 18467084]
- loxa acts causally upstream of or within neurogenesis [mutant phenotype: PMID 18467084]